# IL18BP
Organism: Homo sapiens
Protein name: Interleukin-18-binding protein

Receptors in cell-cell communication lists:
1. IL6R (Interleukin-6 receptor subunit alpha): listed by Cellinker (via LIANA), NicheNet v2
2. KIR3DL3 (Killer cell immunoglobulin-like receptor 3DL3): listed by Cellinker (via LIANA), NicheNet v2
3. LILRA3 (Leukocyte immunoglobulin-like receptor subfamily A member 3): listed by Cellinker (via LIANA), NicheNet v2
4. MAG (Myelin-associated glycoprotein): listed by Cellinker (via LIANA), NicheNet v2